glutamyl-Q tRNA(Asp) synthetase
KEGG ortholog K01894
Symbol: gluQ
EC: 6.1.1.-

Functional classification:
- KEGG Orthology (KO) > Brite Hierarchies > Protein families: metabolism > Amino acid related enzymes
- KEGG Orthology (KO) > Brite Hierarchies > Protein families: genetic information processing > Transfer RNA biogenesis
- Amino acid related enzymes > Aminoacyl-tRNA synthetase > Class I (A)
- Transfer RNA biogenesis > Prokaryotic type > Aminoacyl-tRNA synthetases (AARSs) > Other AARSs
- Aminoacyl-tRNA synthetases [br01613.html] > Aminoacyl-tRNA synthetases in prokaryotes and eukaryotes

Genes in model organisms:
- Escherichia coli K-12 MG1655: gluQ
- Pseudomonas aeruginosa PAO1: PA4724

References:
- Grosjean H et al. Aminoacylation of the anticodon stem by a tRNA-synthetase paralog: relic of an ancient code? Trends Biochem Sci 29:519-22 (2004) doi:10.1016/j.tibs.2004.08.005
- Blaise M et al. A minimalist glutamyl-tRNA synthetase dedicated to aminoacylation of the tRNAAsp QUC anticodon. Nucleic Acids Res 32:2768-75 (2004) doi:10.1093/nar/gkh608
